A drug

## Properties
Formula: C18H25NO
Exact mass: 271.1936
Mol weight: 271.40

## Efficacy
Antitussive

## Targets
SIGMAR1
GRIN (NMDAR)

## Pathways of the targets
Neuroactive ligand-receptor interaction (hsa04080)
Glutamatergic synapse (hsa04724)

## Metabolism
Enzyme: CYP2D6

## Class
Neuropsychiatric agent
DG01498  NMDA receptor antagonist
Metabolizing enzyme substrate
DG01644  CYP2D6 substrate

Name of this drug: Dextromethorphan (USP)
KEGG drug D03742

## Classification
Anatomical Therapeutic Chemical (ATC) classification > R RESPIRATORY SYSTEM > R05 COUGH AND COLD PREPARATIONS > R05D COUGH SUPPRESSANTS, EXCL. COMBINATIONS WITH EXPECTORANTS > R05DA Opium alkaloids and derivatives > R05DA09 Dextromethorphan
Risk category of Japanese OTC drugs > Second-class OTC drugs > Inorganic and organic chemicals > Dextromethorphan
Drug groups > Neuropsychiatric agent > DG01498  NMDA receptor antagonist > DG01078  Dextromethorphan
Drug groups > Metabolizing enzyme substrate > DG01644  CYP2D6 substrate > DG01078  Dextromethorphan
Target-based classification of drugs > Ion channels > Ligand-gated ion channels > Glutamate (ionotropic), NMDA > GRIN (NMDAR)
Target-based classification of drugs > Transporters > Other transporters > Auxiliary transport proteins (TC:8.A) > SIGMAR1
Drug metabolizing enzymes and transporters [br08309.html] > Drug metabolizing enzymes

## Comment
Opium alkaloid, morphinan, nonnarcotic
Same as: C06947
ATC code: R05DA09
Chemical structure group: DG01078
Product (DG01078): D00848<JP>
Product (mixture): D11647<US>

## Cross-references
CAS: 125-71-3
PubChem: 17397831
LigandBox: D03742
NIKKAJI: J9.356D
